# probable short chain dehydrogenase (PA3330)

Organism: Pseudomonas aeruginosa PAO1
Location: Cytoplasmic
General function: metabolic process
Specific function: oxidoreductase activity

## Gene Ontology
Function: oxidoreductase activity
Process: metabolic process